# USP10
Organism: Homo sapiens

Complexes listed under this subunit:
- G3BP1 x2, USP10 x2 [PDB; PDB:7xhf, PDB:8th6]
- Ubp3p/Bre5p complex: G3BP1, USP10, G3BP2 [Compleat; PMID 12778054]